Organism: Bos taurus

Pathways
De Novo Triacylglycerol Biosynthesis TG(20:0/i-16:0/i-24:0) (SMP0109408); De Novo Triacylglycerol Biosynthesis TG(20:0/i-17:0/i-17:0) (SMP0109409); De Novo Triacylglycerol Biosynthesis TG(20:0/i-17:0/i-18:0) (SMP0109410); De Novo Triacylglycerol Biosynthesis TG(20:0/i-17:0/i-19:0) (SMP0109411); De Novo Triacylglycerol Biosynthesis TG(20:0/i-17:0/i-20:0) (SMP0109412); De Novo Triacylglycerol Biosynthesis TG(20:0/i-17:0/i-21:0) (SMP0109413); De Novo Triacylglycerol Biosynthesis TG(20:0/i-17:0/i-22:0) (SMP0109414); De Novo Triacylglycerol Biosynthesis TG(20:0/i-17:0/i-24:0) (SMP0109415); De Novo Triacylglycerol Biosynthesis TG(20:0/i-18:0/i-18:0) (SMP0109416); De Novo Triacylglycerol Biosynthesis TG(20:0/i-18:0/i-19:0) (SMP0109417); De Novo Triacylglycerol Biosynthesis TG(20:0/i-18:0/i-20:0) (SMP0109418); De Novo Triacylglycerol Biosynthesis TG(20:0/i-18:0/i-21:0) (SMP0109419); De Novo Triacylglycerol Biosynthesis TG(20:0/i-18:0/i-22:0) (SMP0109420); De Novo Triacylglycerol Biosynthesis TG(20:0/i-18:0/i-24:0) (SMP0109421); De Novo Triacylglycerol Biosynthesis TG(20:0/i-19:0/i-19:0) (SMP0109422); De Novo Triacylglycerol Biosynthesis TG(20:0/i-19:0/i-20:0) (SMP0109423); De Novo Triacylglycerol Biosynthesis TG(20:0/i-19:0/i-21:0) (SMP0109424); De Novo Triacylglycerol Biosynthesis TG(20:0/i-19:0/i-22:0) (SMP0109425); De Novo Triacylglycerol Biosynthesis TG(20:0/i-19:0/i-24:0) (SMP0109426); De Novo Triacylglycerol Biosynthesis TG(20:0/i-20:0/i-20:0) (SMP0109427); De Novo Triacylglycerol Biosynthesis TG(20:0/i-20:0/i-21:0) (SMP0109428); De Novo Triacylglycerol Biosynthesis TG(20:0/i-20:0/i-22:0) (SMP0109429); De Novo Triacylglycerol Biosynthesis TG(20:0/i-20:0/i-24:0) (SMP0109430); De Novo Triacylglycerol Biosynthesis TG(20:0/i-21:0/i-21:0) (SMP0109431); De Novo Triacylglycerol Biosynthesis TG(20:0/i-21:0/i-22:0) (SMP0109432); De Novo Triacylglycerol Biosynthesis TG(20:0/i-21:0/i-24:0) (SMP0109433); De Novo Triacylglycerol Biosynthesis TG(20:0/i-22:0/i-22:0) (SMP0109434); De Novo Triacylglycerol Biosynthesis TG(20:0/i-22:0/i-24:0) (SMP0109435); De Novo Triacylglycerol Biosynthesis TG(20:0/i-24:0/i-24:0) (SMP0109436); De Novo Triacylglycerol Biosynthesis TG(20:1(11Z)/20:1(11Z)/20:1(11Z)) (SMP0076335); De Novo Triacylglycerol Biosynthesis TG(20:1(11Z)/20:1(11Z)/20:2(11Z,14Z)) (SMP0076336); De Novo Triacylglycerol Biosynthesis TG(20:1(11Z)/20:1(11Z)/20:3(5Z,8Z,11Z)) (SMP0076337); De Novo Triacylglycerol Biosynthesis TG(20:1(11Z)/20:1(11Z)/20:3(8Z,11Z,14Z)) (SMP0076338); De Novo Triacylglycerol Biosynthesis TG(20:1(11Z)/20:1(11Z)/20:4(5Z,8Z,11Z,14Z)) (SMP0076339); De Novo Triacylglycerol Biosynthesis TG(20:1(11Z)/20:1(11Z)/20:4(8Z,11Z,14Z,17Z)) (SMP0076340); De Novo Triacylglycerol Biosynthesis TG(20:1(11Z)/20:1(11Z)/20:5(5Z,8Z,11Z,14Z,17Z)) (SMP0076341); De Novo Triacylglycerol Biosynthesis TG(20:1(11Z)/20:1(11Z)/22:0) (SMP0076342); De Novo Triacylglycerol Biosynthesis TG(20:1(11Z)/20:1(11Z)/22:1(13Z)) (SMP0076343); De Novo Triacylglycerol Biosynthesis TG(20:1(11Z)/20:1(11Z)/22:2(13Z,16Z)) (SMP0076344); De Novo Triacylglycerol Biosynthesis TG(20:1(11Z)/20:1(11Z)/22:4(7Z,10Z,13Z,16Z)) (SMP0076345); De Novo Triacylglycerol Biosynthesis TG(20:1(11Z)/20:1(11Z)/22:5(4Z,7Z,10Z,13Z,16Z)) (SMP0076346); De Novo Triacylglycerol Biosynthesis TG(20:1(11Z)/20:1(11Z)/22:5(7Z,10Z,13Z,16Z,19Z)) (SMP0076347); De Novo Triacylglycerol Biosynthesis TG(20:1(11Z)/20:1(11Z)/22:6(4Z,7Z,10Z,13Z,16Z,19Z)) (SMP0076348); De Novo Triacylglycerol Biosynthesis TG(20:1(11Z)/20:1(11Z)/24:0) (SMP0076349); De Novo Triacylglycerol Biosynthesis TG(20:1(11Z)/20:1(11Z)/24:1(15Z)) (SMP0076350); De Novo Triacylglycerol Biosynthesis TG(20:1(11Z)/20:2(11Z,14Z)/20:2(11Z,14Z)) (SMP0076351); De Novo Triacylglycerol Biosynthesis TG(20:1(11Z)/20:2(11Z,14Z)/20:3(5Z,8Z,11Z)) (SMP0076352); De Novo Triacylglycerol Biosynthesis TG(20:1(11Z)/20:2(11Z,14Z)/20:3(8Z,11Z,14Z)) (SMP0076353); De Novo Triacylglycerol Biosynthesis TG(20:1(11Z)/20:2(11Z,14Z)/20:4(5Z,8Z,11Z,14Z)) (SMP0076354); De Novo Triacylglycerol Biosynthesis TG(20:1(11Z)/20:2(11Z,14Z)/20:4(8Z,11Z,14Z,17Z)) (SMP0076355); De Novo Triacylglycerol Biosynthesis TG(20:1(11Z)/20:2(11Z,14Z)/20:5(5Z,8Z,11Z,14Z,17Z)) (SMP0076356); De Novo Triacylglycerol Biosynthesis TG(20:1(11Z)/20:2(11Z,14Z)/22:0) (SMP0076357); De Novo Triacylglycerol Biosynthesis TG(20:1(11Z)/20:2(11Z,14Z)/22:1(13Z)) (SMP0076358); De Novo Triacylglycerol Biosynthesis TG(20:1(11Z)/20:2(11Z,14Z)/22:2(13Z,16Z)) (SMP0076359); De Novo Triacylglycerol Biosynthesis TG(20:1(11Z)/20:2(11Z,14Z)/22:4(7Z,10Z,13Z,16Z)) (SMP0076360); De Novo Triacylglycerol Biosynthesis TG(20:1(11Z)/20:2(11Z,14Z)/22:5(4Z,7Z,10Z,13Z,16Z)) (SMP0076361); De Novo Triacylglycerol Biosynthesis TG(20:1(11Z)/20:2(11Z,14Z)/22:5(7Z,10Z,13Z,16Z,19Z)) (SMP0076362); De Novo Triacylglycerol Biosynthesis TG(20:1(11Z)/20:2(11Z,14Z)/22:6(4Z,7Z,10Z,13Z,16Z,19Z)) (SMP0076363); De Novo Triacylglycerol Biosynthesis TG(20:1(11Z)/20:2(11Z,14Z)/24:0) (SMP0076364); De Novo Triacylglycerol Biosynthesis TG(20:1(11Z)/20:2(11Z,14Z)/24:1(15Z)) (SMP0076365); De Novo Triacylglycerol Biosynthesis TG(20:1(11Z)/20:3(5Z,8Z,11Z)/20:3(5Z,8Z,11Z)) (SMP0076366); De Novo Triacylglycerol Biosynthesis TG(20:1(11Z)/20:3(5Z,8Z,11Z)/20:3(8Z,11Z,14Z)) (SMP0076367); De Novo Triacylglycerol Biosynthesis TG(20:1(11Z)/20:3(5Z,8Z,11Z)/20:4(5Z,8Z,11Z,14Z)) (SMP0076368); De Novo Triacylglycerol Biosynthesis TG(20:1(11Z)/20:3(5Z,8Z,11Z)/20:4(8Z,11Z,14Z,17Z)) (SMP0076369); De Novo Triacylglycerol Biosynthesis TG(20:1(11Z)/20:3(5Z,8Z,11Z)/20:5(5Z,8Z,11Z,14Z,17Z)) (SMP0076370); De Novo Triacylglycerol Biosynthesis TG(20:1(11Z)/20:3(5Z,8Z,11Z)/22:0) (SMP0076371); De Novo Triacylglycerol Biosynthesis TG(20:1(11Z)/20:3(5Z,8Z,11Z)/22:1(13Z)) (SMP0076372); De Novo Triacylglycerol Biosynthesis TG(20:1(11Z)/20:3(5Z,8Z,11Z)/22:2(13Z,16Z)) (SMP0076373); De Novo Triacylglycerol Biosynthesis TG(20:1(11Z)/20:3(5Z,8Z,11Z)/22:4(7Z,10Z,13Z,16Z)) (SMP0076374); De Novo Triacylglycerol Biosynthesis TG(20:1(11Z)/20:3(5Z,8Z,11Z)/22:5(4Z,7Z,10Z,13Z,16Z)) (SMP0076375); De Novo Triacylglycerol Biosynthesis TG(20:1(11Z)/20:3(5Z,8Z,11Z)/22:5(7Z,10Z,13Z,16Z,19Z)) (SMP0076376); De Novo Triacylglycerol Biosynthesis TG(20:1(11Z)/20:3(5Z,8Z,11Z)/22:6(4Z,7Z,10Z,13Z,16Z,19Z)) (SMP0076377); De Novo Triacylglycerol Biosynthesis TG(20:1(11Z)/20:3(5Z,8Z,11Z)/24:0) (SMP0076378); De Novo Triacylglycerol Biosynthesis TG(20:1(11Z)/20:3(5Z,8Z,11Z)/24:1(15Z)) (SMP0076379); De Novo Triacylglycerol Biosynthesis TG(20:1(11Z)/20:3(8Z,11Z,14Z)/20:3(8Z,11Z,14Z)) (SMP0076380); De Novo Triacylglycerol Biosynthesis TG(20:1(11Z)/20:3(8Z,11Z,14Z)/20:4(5Z,8Z,11Z,14Z)) (SMP0076381); De Novo Triacylglycerol Biosynthesis TG(20:1(11Z)/20:3(8Z,11Z,14Z)/20:4(8Z,11Z,14Z,17Z)) (SMP0076382); De Novo Triacylglycerol Biosynthesis TG(20:1(11Z)/20:3(8Z,11Z,14Z)/20:5(5Z,8Z,11Z,14Z,17Z)) (SMP0076383); De Novo Triacylglycerol Biosynthesis TG(20:1(11Z)/20:3(8Z,11Z,14Z)/22:0) (SMP0076384); De Novo Triacylglycerol Biosynthesis TG(20:1(11Z)/20:3(8Z,11Z,14Z)/22:1(13Z)) (SMP0076385); De Novo Triacylglycerol Biosynthesis TG(20:1(11Z)/20:3(8Z,11Z,14Z)/22:2(13Z,16Z)) (SMP0076386); De Novo Triacylglycerol Biosynthesis TG(20:1(11Z)/20:3(8Z,11Z,14Z)/22:4(7Z,10Z,13Z,16Z)) (SMP0076387); De Novo Triacylglycerol Biosynthesis TG(20:1(11Z)/20:3(8Z,11Z,14Z)/22:5(4Z,7Z,10Z,13Z,16Z)) (SMP0076388); De Novo Triacylglycerol Biosynthesis TG(20:1(11Z)/20:3(8Z,11Z,14Z)/22:5(7Z,10Z,13Z,16Z,19Z)) (SMP0076389); De Novo Triacylglycerol Biosynthesis TG(20:1(11Z)/20:3(8Z,11Z,14Z)/22:6(4Z,7Z,10Z,13Z,16Z,19Z)) (SMP0076390); De Novo Triacylglycerol Biosynthesis TG(20:1(11Z)/20:3(8Z,11Z,14Z)/24:0) (SMP0076391); De Novo Triacylglycerol Biosynthesis TG(20:1(11Z)/20:3(8Z,11Z,14Z)/24:1(15Z)) (SMP0076392); De Novo Triacylglycerol Biosynthesis TG(20:1(11Z)/20:4(5Z,8Z,11Z,14Z)/20:4(5Z,8Z,11Z,14Z)) (SMP0076393); De Novo Triacylglycerol Biosynthesis TG(20:1(11Z)/20:4(5Z,8Z,11Z,14Z)/20:4(8Z,11Z,14Z,17Z)) (SMP0076394); De Novo Triacylglycerol Biosynthesis TG(20:1(11Z)/20:4(5Z,8Z,11Z,14Z)/20:5(5Z,8Z,11Z,14Z,17Z)) (SMP0076395); De Novo Triacylglycerol Biosynthesis TG(20:1(11Z)/20:4(5Z,8Z,11Z,14Z)/22:0) (SMP0076396); De Novo Triacylglycerol Biosynthesis TG(20:1(11Z)/20:4(5Z,8Z,11Z,14Z)/22:1(13Z)) (SMP0076397); De Novo Triacylglycerol Biosynthesis TG(20:1(11Z)/20:4(5Z,8Z,11Z,14Z)/22:2(13Z,16Z)) (SMP0076398); De Novo Triacylglycerol Biosynthesis TG(20:1(11Z)/20:4(5Z,8Z,11Z,14Z)/22:4(7Z,10Z,13Z,16Z)) (SMP0076399); De Novo Triacylglycerol Biosynthesis TG(20:1(11Z)/20:4(5Z,8Z,11Z,14Z)/22:5(4Z,7Z,10Z,13Z,16Z)) (SMP0076400); De Novo Triacylglycerol Biosynthesis TG(20:1(11Z)/20:4(5Z,8Z,11Z,14Z)/22:5(7Z,10Z,13Z,16Z,19Z)) (SMP0076401); De Novo Triacylglycerol Biosynthesis TG(20:1(11Z)/20:4(5Z,8Z,11Z,14Z)/22:6(4Z,7Z,10Z,13Z,16Z,19Z)) (SMP0076402); De Novo Triacylglycerol Biosynthesis TG(20:1(11Z)/20:4(5Z,8Z,11Z,14Z)/24:0) (SMP0076403); De Novo Triacylglycerol Biosynthesis TG(20:1(11Z)/20:4(5Z,8Z,11Z,14Z)/24:1(15Z)) (SMP0076404); De Novo Triacylglycerol Biosynthesis TG(20:1(11Z)/20:4(8Z,11Z,14Z,17Z)/20:4(8Z,11Z,14Z,17Z)) (SMP0076405); De Novo Triacylglycerol Biosynthesis TG(20:1(11Z)/20:4(8Z,11Z,14Z,17Z)/20:5(5Z,8Z,11Z,14Z,17Z)) (SMP0076406); De Novo Triacylglycerol Biosynthesis TG(20:1(11Z)/20:4(8Z,11Z,14Z,17Z)/22:0) (SMP0076407); De Novo Triacylglycerol Biosynthesis TG(20:1(11Z)/20:4(8Z,11Z,14Z,17Z)/22:1(13Z)) (SMP0076408); De Novo Triacylglycerol Biosynthesis TG(20:1(11Z)/20:4(8Z,11Z,14Z,17Z)/22:2(13Z,16Z)) (SMP0076409); De Novo Triacylglycerol Biosynthesis TG(20:1(11Z)/20:4(8Z,11Z,14Z,17Z)/22:4(7Z,10Z,13Z,16Z)) (SMP0076410); De Novo Triacylglycerol Biosynthesis TG(20:1(11Z)/20:4(8Z,11Z,14Z,17Z)/22:5(4Z,7Z,10Z,13Z,16Z)) (SMP0076411); De Novo Triacylglycerol Biosynthesis TG(20:1(11Z)/20:4(8Z,11Z,14Z,17Z)/22:5(7Z,10Z,13Z,16Z,19Z)) (SMP0076412); De Novo Triacylglycerol Biosynthesis TG(20:1(11Z)/20:4(8Z,11Z,14Z,17Z)/22:6(4Z,7Z,10Z,13Z,16Z,19Z)) (SMP0076413); De Novo Triacylglycerol Biosynthesis TG(20:1(11Z)/20:4(8Z,11Z,14Z,17Z)/24:0) (SMP0076414); De Novo Triacylglycerol Biosynthesis TG(20:1(11Z)/20:4(8Z,11Z,14Z,17Z)/24:1(15Z)) (SMP0076415); De Novo Triacylglycerol Biosynthesis TG(20:1(11Z)/20:5(5Z,8Z,11Z,14Z,17Z)/20:5(5Z,8Z,11Z,14Z,17Z)) (SMP0076416); De Novo Triacylglycerol Biosynthesis TG(20:1(11Z)/20:5(5Z,8Z,11Z,14Z,17Z)/22:0) (SMP0076417); De Novo Triacylglycerol Biosynthesis TG(20:1(11Z)/20:5(5Z,8Z,11Z,14Z,17Z)/22:1(13Z)) (SMP0076418); De Novo Triacylglycerol Biosynthesis TG(20:1(11Z)/20:5(5Z,8Z,11Z,14Z,17Z)/22:2(13Z,16Z)) (SMP0076419); De Novo Triacylglycerol Biosynthesis TG(20:1(11Z)/20:5(5Z,8Z,11Z,14Z,17Z)/22:4(7Z,10Z,13Z,16Z)) (SMP0076420); De Novo Triacylglycerol Biosynthesis TG(20:1(11Z)/20:5(5Z,8Z,11Z,14Z,17Z)/22:5(4Z,7Z,10Z,13Z,16Z)) (SMP0076421); De Novo Triacylglycerol Biosynthesis TG(20:1(11Z)/20:5(5Z,8Z,11Z,14Z,17Z)/22:5(7Z,10Z,13Z,16Z,19Z)) (SMP0076422); De Novo Triacylglycerol Biosynthesis TG(20:1(11Z)/20:5(5Z,8Z,11Z,14Z,17Z)/22:6(4Z,7Z,10Z,13Z,16Z,19Z)) (SMP0076423); De Novo Triacylglycerol Biosynthesis TG(20:1(11Z)/20:5(5Z,8Z,11Z,14Z,17Z)/24:0) (SMP0076424); De Novo Triacylglycerol Biosynthesis TG(20:1(11Z)/20:5(5Z,8Z,11Z,14Z,17Z)/24:1(15Z)) (SMP0076425); De Novo Triacylglycerol Biosynthesis TG(20:1(11Z)/22:0/22:0) (SMP0076426); De Novo Triacylglycerol Biosynthesis TG(20:1(11Z)/22:0/22:1(13Z)) (SMP0076427); De Novo Triacylglycerol Biosynthesis TG(20:1(11Z)/22:0/22:2(13Z,16Z)) (SMP0076428); De Novo Triacylglycerol Biosynthesis TG(20:1(11Z)/22:0/22:4(7Z,10Z,13Z,16Z)) (SMP0076429); De Novo Triacylglycerol Biosynthesis TG(20:1(11Z)/22:0/22:5(4Z,7Z,10Z,13Z,16Z)) (SMP0076430); De Novo Triacylglycerol Biosynthesis TG(20:1(11Z)/22:0/22:5(7Z,10Z,13Z,16Z,19Z)) (SMP0076431); De Novo Triacylglycerol Biosynthesis TG(20:1(11Z)/22:0/22:6(4Z,7Z,10Z,13Z,16Z,19Z)) (SMP0076432); De Novo Triacylglycerol Biosynthesis TG(20:1(11Z)/22:0/24:0) (SMP0076433); De Novo Triacylglycerol Biosynthesis TG(20:1(11Z)/22:0/24:1(15Z)) (SMP0076434); De Novo Triacylglycerol Biosynthesis TG(20:1(11Z)/22:1(13Z)/22:1(13Z)) (SMP0076435); De Novo Triacylglycerol Biosynthesis TG(20:1(11Z)/22:1(13Z)/22:2(13Z,16Z)) (SMP0076436); De Novo Triacylglycerol Biosynthesis TG(20:1(11Z)/22:1(13Z)/22:4(7Z,10Z,13Z,16Z)) (SMP0076437); De Novo Triacylglycerol Biosynthesis TG(20:1(11Z)/22:1(13Z)/22:5(4Z,7Z,10Z,13Z,16Z)) (SMP0076438); De Novo Triacylglycerol Biosynthesis TG(20:1(11Z)/22:1(13Z)/22:5(7Z,10Z,13Z,16Z,19Z)) (SMP0076439); De Novo Triacylglycerol Biosynthesis TG(20:1(11Z)/22:1(13Z)/22:6(4Z,7Z,10Z,13Z,16Z,19Z)) (SMP0076440); De Novo Triacylglycerol Biosynthesis TG(20:1(11Z)/22:1(13Z)/24:0) (SMP0076441); De Novo Triacylglycerol Biosynthesis TG(20:1(11Z)/22:1(13Z)/24:1(15Z)) (SMP0076442); De Novo Triacylglycerol Biosynthesis TG(20:1(11Z)/22:2(13Z,16Z)/22:2(13Z,16Z)) (SMP0076443); De Novo Triacylglycerol Biosynthesis TG(20:1(11Z)/22:2(13Z,16Z)/22:4(7Z,10Z,13Z,16Z)) (SMP0076444); De Novo Triacylglycerol Biosynthesis TG(20:1(11Z)/22:2(13Z,16Z)/22:5(4Z,7Z,10Z,13Z,16Z)) (SMP0076445); De Novo Triacylglycerol Biosynthesis TG(20:1(11Z)/22:2(13Z,16Z)/22:5(7Z,10Z,13Z,16Z,19Z)) (SMP0076446); De Novo Triacylglycerol Biosynthesis TG(20:1(11Z)/22:2(13Z,16Z)/22:6(4Z,7Z,10Z,13Z,16Z,19Z)) (SMP0076447); De Novo Triacylglycerol Biosynthesis TG(20:1(11Z)/22:2(13Z,16Z)/24:0) (SMP0076448); De Novo Triacylglycerol Biosynthesis TG(20:1(11Z)/22:2(13Z,16Z)/24:1(15Z)) (SMP0076449); De Novo Triacylglycerol Biosynthesis TG(20:1(11Z)/22:4(7Z,10Z,13Z,16Z)/22:4(7Z,10Z,13Z,16Z)) (SMP0076450); De Novo Triacylglycerol Biosynthesis TG(20:1(11Z)/22:4(7Z,10Z,13Z,16Z)/22:5(4Z,7Z,10Z,13Z,16Z)) (SMP0076451); De Novo Triacylglycerol Biosynthesis TG(20:1(11Z)/22:4(7Z,10Z,13Z,16Z)/22:5(7Z,10Z,13Z,16Z,19Z)) (SMP0076452); De Novo Triacylglycerol Biosynthesis TG(20:1(11Z)/22:4(7Z,10Z,13Z,16Z)/22:6(4Z,7Z,10Z,13Z,16Z,19Z)) (SMP0076453); De Novo Triacylglycerol Biosynthesis TG(20:1(11Z)/22:4(7Z,10Z,13Z,16Z)/24:0) (SMP0076454); De Novo Triacylglycerol Biosynthesis TG(20:1(11Z)/22:4(7Z,10Z,13Z,16Z)/24:1(15Z)) (SMP0076455); De Novo Triacylglycerol Biosynthesis TG(20:1(11Z)/22:5(4Z,7Z,10Z,13Z,16Z)/22:5(4Z,7Z,10Z,13Z,16Z)) (SMP0076456); De Novo Triacylglycerol Biosynthesis TG(20:1(11Z)/22:5(4Z,7Z,10Z,13Z,16Z)/22:5(7Z,10Z,13Z,16Z,19Z)) (SMP0076457); De Novo Triacylglycerol Biosynthesis TG(20:1(11Z)/22:5(4Z,7Z,10Z,13Z,16Z)/22:6(4Z,7Z,10Z,13Z,16Z,19Z)) (SMP0076458); De Novo Triacylglycerol Biosynthesis TG(20:1(11Z)/22:5(4Z,7Z,10Z,13Z,16Z)/24:0) (SMP0076459); De Novo Triacylglycerol Biosynthesis TG(20:1(11Z)/22:5(4Z,7Z,10Z,13Z,16Z)/24:1(15Z)) (SMP0076460); De Novo Triacylglycerol Biosynthesis TG(20:1(11Z)/22:5(7Z,10Z,13Z,16Z,19Z)/22:5(7Z,10Z,13Z,16Z,19Z)) (SMP0076461); De Novo Triacylglycerol Biosynthesis TG(20:1(11Z)/22:5(7Z,10Z,13Z,16Z,19Z)/22:6(4Z,7Z,10Z,13Z,16Z,19Z)) (SMP0076462); De Novo Triacylglycerol Biosynthesis TG(20:1(11Z)/22:5(7Z,10Z,13Z,16Z,19Z)/24:0) (SMP0076463); De Novo Triacylglycerol Biosynthesis TG(20:1(11Z)/22:5(7Z,10Z,13Z,16Z,19Z)/24:1(15Z)) (SMP0076464); De Novo Triacylglycerol Biosynthesis TG(20:1(11Z)/22:6(4Z,7Z,10Z,13Z,16Z,19Z)/22:6(4Z,7Z,10Z,13Z,16Z,19Z)) (SMP0076465); De Novo Triacylglycerol Biosynthesis TG(20:1(11Z)/22:6(4Z,7Z,10Z,13Z,16Z,19Z)/24:0) (SMP0076466); De Novo Triacylglycerol Biosynthesis TG(20:1(11Z)/22:6(4Z,7Z,10Z,13Z,16Z,19Z)/24:1(15Z)) (SMP0076467); De Novo Triacylglycerol Biosynthesis TG(20:1(11Z)/24:0/24:0) (SMP0076468); De Novo Triacylglycerol Biosynthesis TG(20:1(11Z)/24:0/24:1(15Z)) (SMP0076469); De Novo Triacylglycerol Biosynthesis TG(20:1(11Z)/24:1(15Z)/24:1(15Z)) (SMP0076470); De Novo Triacylglycerol Biosynthesis TG(20:2(11Z,14Z)/20:2(11Z,14Z)/20:2(11Z,14Z)) (SMP0076471); De Novo Triacylglycerol Biosynthesis TG(20:2(11Z,14Z)/20:2(11Z,14Z)/20:3(5Z,8Z,11Z)) (SMP0076472); De Novo Triacylglycerol Biosynthesis TG(20:2(11Z,14Z)/20:2(11Z,14Z)/20:3(8Z,11Z,14Z)) (SMP0076473); De Novo Triacylglycerol Biosynthesis TG(20:2(11Z,14Z)/20:2(11Z,14Z)/20:4(5Z,8Z,11Z,14Z)) (SMP0076474); De Novo Triacylglycerol Biosynthesis TG(20:2(11Z,14Z)/20:2(11Z,14Z)/20:4(8Z,11Z,14Z,17Z)) (SMP0076475); De Novo Triacylglycerol Biosynthesis TG(20:2(11Z,14Z)/20:2(11Z,14Z)/20:5(5Z,8Z,11Z,14Z,17Z)) (SMP0076476); De Novo Triacylglycerol Biosynthesis TG(20:2(11Z,14Z)/20:2(11Z,14Z)/22:0) (SMP0076477); De Novo Triacylglycerol Biosynthesis TG(20:2(11Z,14Z)/20:2(11Z,14Z)/22:1(13Z)) (SMP0076478); De Novo Triacylglycerol Biosynthesis TG(20:2(11Z,14Z)/20:2(11Z,14Z)/22:2(13Z,16Z)) (SMP0076479); De Novo Triacylglycerol Biosynthesis TG(20:2(11Z,14Z)/20:2(11Z,14Z)/22:4(7Z,10Z,13Z,16Z)) (SMP0076480); De Novo Triacylglycerol Biosynthesis TG(20:2(11Z,14Z)/20:2(11Z,14Z)/22:5(4Z,7Z,10Z,13Z,16Z)) (SMP0076481); De Novo Triacylglycerol Biosynthesis TG(20:2(11Z,14Z)/20:2(11Z,14Z)/22:5(7Z,10Z,13Z,16Z,19Z)) (SMP0076482); De Novo Triacylglycerol Biosynthesis TG(20:2(11Z,14Z)/20:2(11Z,14Z)/22:6(4Z,7Z,10Z,13Z,16Z,19Z)) (SMP0076483); De Novo Triacylglycerol Biosynthesis TG(20:2(11Z,14Z)/20:2(11Z,14Z)/24:0) (SMP0076484); De Novo Triacylglycerol Biosynthesis TG(20:2(11Z,14Z)/20:2(11Z,14Z)/24:1(15Z)) (SMP0076485); De Novo Triacylglycerol Biosynthesis TG(20:2(11Z,14Z)/20:3(5Z,8Z,11Z)/20:3(5Z,8Z,11Z)) (SMP0076486); De Novo Triacylglycerol Biosynthesis TG(20:2(11Z,14Z)/20:3(5Z,8Z,11Z)/20:3(8Z,11Z,14Z)) (SMP0076487); De Novo Triacylglycerol Biosynthesis TG(20:2(11Z,14Z)/20:3(5Z,8Z,11Z)/20:4(5Z,8Z,11Z,14Z)) (SMP0076488); De Novo Triacylglycerol Biosynthesis TG(20:2(11Z,14Z)/20:3(5Z,8Z,11Z)/20:4(8Z,11Z,14Z,17Z)) (SMP0076489); De Novo Triacylglycerol Biosynthesis TG(20:2(11Z,14Z)/20:3(5Z,8Z,11Z)/20:5(5Z,8Z,11Z,14Z,17Z)) (SMP0076490); De Novo Triacylglycerol Biosynthesis TG(20:2(11Z,14Z)/20:3(5Z,8Z,11Z)/22:0) (SMP0076491); De Novo Triacylglycerol Biosynthesis TG(20:2(11Z,14Z)/20:3(5Z,8Z,11Z)/22:1(13Z)) (SMP0076492); De Novo Triacylglycerol Biosynthesis TG(20:2(11Z,14Z)/20:3(5Z,8Z,11Z)/22:2(13Z,16Z)) (SMP0076493); De Novo Triacylglycerol Biosynthesis TG(20:2(11Z,14Z)/20:3(5Z,8Z,11Z)/22:4(7Z,10Z,13Z,16Z)) (SMP0076494); De Novo Triacylglycerol Biosynthesis TG(20:2(11Z,14Z)/20:3(5Z,8Z,11Z)/22:5(4Z,7Z,10Z,13Z,16Z)) (SMP0076495); De Novo Triacylglycerol Biosynthesis TG(20:2(11Z,14Z)/20:3(5Z,8Z,11Z)/22:5(7Z,10Z,13Z,16Z,19Z)) (SMP0076496); De Novo Triacylglycerol Biosynthesis TG(20:2(11Z,14Z)/20:3(5Z,8Z,11Z)/22:6(4Z,7Z,10Z,13Z,16Z,19Z)) (SMP0076497); De Novo Triacylglycerol Biosynthesis TG(20:2(11Z,14Z)/20:3(5Z,8Z,11Z)/24:0) (SMP0076498); De Novo Triacylglycerol Biosynthesis TG(20:2(11Z,14Z)/20:3(5Z,8Z,11Z)/24:1(15Z)) (SMP0076499); De Novo Triacylglycerol Biosynthesis TG(20:2(11Z,14Z)/20:3(8Z,11Z,14Z)/20:3(8Z,11Z,14Z)) (SMP0076500); De Novo Triacylglycerol Biosynthesis TG(20:2(11Z,14Z)/20:3(8Z,11Z,14Z)/20:4(5Z,8Z,11Z,14Z)) (SMP0076501); De Novo Triacylglycerol Biosynthesis TG(20:2(11Z,14Z)/20:3(8Z,11Z,14Z)/20:4(8Z,11Z,14Z,17Z)) (SMP0076502); De Novo Triacylglycerol Biosynthesis TG(20:2(11Z,14Z)/20:3(8Z,11Z,14Z)/20:5(5Z,8Z,11Z,14Z,17Z)) (SMP0076503); De Novo Triacylglycerol Biosynthesis TG(20:2(11Z,14Z)/20:3(8Z,11Z,14Z)/22:0) (SMP0076504); De Novo Triacylglycerol Biosynthesis TG(20:2(11Z,14Z)/20:3(8Z,11Z,14Z)/22:1(13Z)) (SMP0076505); De Novo Triacylglycerol Biosynthesis TG(20:2(11Z,14Z)/20:3(8Z,11Z,14Z)/22:2(13Z,16Z)) (SMP0076506); De Novo Triacylglycerol Biosynthesis TG(20:2(11Z,14Z)/20:3(8Z,11Z,14Z)/22:4(7Z,10Z,13Z,16Z)) (SMP0076507); De Novo Triacylglycerol Biosynthesis TG(20:2(11Z,14Z)/20:3(8Z,11Z,14Z)/22:5(4Z,7Z,10Z,13Z,16Z)) (SMP0076508); De Novo Triacylglycerol Biosynthesis TG(20:2(11Z,14Z)/20:3(8Z,11Z,14Z)/22:5(7Z,10Z,13Z,16Z,19Z)) (SMP0076509); De Novo Triacylglycerol Biosynthesis TG(20:2(11Z,14Z)/20:3(8Z,11Z,14Z)/22:6(4Z,7Z,10Z,13Z,16Z,19Z)) (SMP0076510); De Novo Triacylglycerol Biosynthesis TG(20:2(11Z,14Z)/20:3(8Z,11Z,14Z)/24:0) (SMP0076511); De Novo Triacylglycerol Biosynthesis TG(20:2(11Z,14Z)/20:3(8Z,11Z,14Z)/24:1(15Z)) (SMP0076512); De Novo Triacylglycerol Biosynthesis TG(20:2(11Z,14Z)/20:4(5Z,8Z,11Z,14Z)/20:4(5Z,8Z,11Z,14Z)) (SMP0076513); De Novo Triacylglycerol Biosynthesis TG(20:2(11Z,14Z)/20:4(5Z,8Z,11Z,14Z)/20:4(8Z,11Z,14Z,17Z)) (SMP0076514); De Novo Triacylglycerol Biosynthesis TG(20:2(11Z,14Z)/20:4(5Z,8Z,11Z,14Z)/20:5(5Z,8Z,11Z,14Z,17Z)) (SMP0076515); De Novo Triacylglycerol Biosynthesis TG(20:2(11Z,14Z)/20:4(5Z,8Z,11Z,14Z)/22:0) (SMP0076516); De Novo Triacylglycerol Biosynthesis TG(20:2(11Z,14Z)/20:4(5Z,8Z,11Z,14Z)/22:1(13Z)) (SMP0076517); De Novo Triacylglycerol Biosynthesis TG(20:2(11Z,14Z)/20:4(5Z,8Z,11Z,14Z)/22:2(13Z,16Z)) (SMP0076518); De Novo Triacylglycerol Biosynthesis TG(20:2(11Z,14Z)/20:4(5Z,8Z,11Z,14Z)/22:4(7Z,10Z,13Z,16Z)) (SMP0076519); De Novo Triacylglycerol Biosynthesis TG(20:2(11Z,14Z)/20:4(5Z,8Z,11Z,14Z)/22:5(4Z,7Z,10Z,13Z,16Z)) (SMP0076520); De Novo Triacylglycerol Biosynthesis TG(20:2(11Z,14Z)/20:4(5Z,8Z,11Z,14Z)/22:5(7Z,10Z,13Z,16Z,19Z)) (SMP0076521); De Novo Triacylglycerol Biosynthesis TG(20:2(11Z,14Z)/20:4(5Z,8Z,11Z,14Z)/22:6(4Z,7Z,10Z,13Z,16Z,19Z)) (SMP0076522); De Novo Triacylglycerol Biosynthesis TG(20:2(11Z,14Z)/20:4(5Z,8Z,11Z,14Z)/24:0) (SMP0076523); De Novo Triacylglycerol Biosynthesis TG(20:2(11Z,14Z)/20:4(5Z,8Z,11Z,14Z)/24:1(15Z)) (SMP0076524); De Novo Triacylglycerol Biosynthesis TG(20:2(11Z,14Z)/20:4(8Z,11Z,14Z,17Z)/20:4(8Z,11Z,14Z,17Z)) (SMP0076525); De Novo Triacylglycerol Biosynthesis TG(20:2(11Z,14Z)/20:4(8Z,11Z,14Z,17Z)/20:5(5Z,8Z,11Z,14Z,17Z)) (SMP0076526); De Novo Triacylglycerol Biosynthesis TG(20:2(11Z,14Z)/20:4(8Z,11Z,14Z,17Z)/22:0) (SMP0076527); De Novo Triacylglycerol Biosynthesis TG(20:2(11Z,14Z)/20:4(8Z,11Z,14Z,17Z)/22:1(13Z)) (SMP0076528); De Novo Triacylglycerol Biosynthesis TG(20:2(11Z,14Z)/20:4(8Z,11Z,14Z,17Z)/22:2(13Z,16Z)) (SMP0076529); De Novo Triacylglycerol Biosynthesis TG(20:2(11Z,14Z)/20:4(8Z,11Z,14Z,17Z)/22:4(7Z,10Z,13Z,16Z)) (SMP0076530); De Novo Triacylglycerol Biosynthesis TG(20:2(11Z,14Z)/20:4(8Z,11Z,14Z,17Z)/22:5(4Z,7Z,10Z,13Z,16Z)) (SMP0076531); De Novo Triacylglycerol Biosynthesis TG(20:2(11Z,14Z)/20:4(8Z,11Z,14Z,17Z)/22:5(7Z,10Z,13Z,16Z,19Z)) (SMP0076532); De Novo Triacylglycerol Biosynthesis TG(20:2(11Z,14Z)/20:4(8Z,11Z,14Z,17Z)/22:6(4Z,7Z,10Z,13Z,16Z,19Z)) (SMP0076533); De Novo Triacylglycerol Biosynthesis TG(20:2(11Z,14Z)/20:4(8Z,11Z,14Z,17Z)/24:0) (SMP0076534); De Novo Triacylglycerol Biosynthesis TG(20:2(11Z,14Z)/20:4(8Z,11Z,14Z,17Z)/24:1(15Z)) (SMP0076535); De Novo Triacylglycerol Biosynthesis TG(20:2(11Z,14Z)/20:5(5Z,8Z,11Z,14Z,17Z)/20:5(5Z,8Z,11Z,14Z,17Z)) (SMP0076536); De Novo Triacylglycerol Biosynthesis TG(20:2(11Z,14Z)/20:5(5Z,8Z,11Z,14Z,17Z)/22:0) (SMP0076537); De Novo Triacylglycerol Biosynthesis TG(20:2(11Z,14Z)/20:5(5Z,8Z,11Z,14Z,17Z)/22:1(13Z)) (SMP0076538); De Novo Triacylglycerol Biosynthesis TG(20:2(11Z,14Z)/20:5(5Z,8Z,11Z,14Z,17Z)/22:2(13Z,16Z)) (SMP0076539); De Novo Triacylglycerol Biosynthesis TG(20:2(11Z,14Z)/20:5(5Z,8Z,11Z,14Z,17Z)/22:4(7Z,10Z,13Z,16Z)) (SMP0076540); De Novo Triacylglycerol Biosynthesis TG(20:2(11Z,14Z)/20:5(5Z,8Z,11Z,14Z,17Z)/22:5(4Z,7Z,10Z,13Z,16Z)) (SMP0076541); De Novo Triacylglycerol Biosynthesis TG(20:2(11Z,14Z)/20:5(5Z,8Z,11Z,14Z,17Z)/22:5(7Z,10Z,13Z,16Z,19Z)) (SMP0076542); De Novo Triacylglycerol Biosynthesis TG(20:2(11Z,14Z)/20:5(5Z,8Z,11Z,14Z,17Z)/22:6(4Z,7Z,10Z,13Z,16Z,19Z)) (SMP0076543); De Novo Triacylglycerol Biosynthesis TG(20:2(11Z,14Z)/20:5(5Z,8Z,11Z,14Z,17Z)/24:0) (SMP0076544); De Novo Triacylglycerol Biosynthesis TG(20:2(11Z,14Z)/20:5(5Z,8Z,11Z,14Z,17Z)/24:1(15Z)) (SMP0076545)

Protein: Dihydroxyacetone phosphate acyltransferase (gene GNPAT, UniProt A4IF87, BMDBP00212) (part 35 of 47)